RILPL2 (Homo sapiens): relations recorded in Comparative Toxicogenomics Database

RILPL2 is affected by 17beta-estradiol [PMID 20660070, 22217510, 22574217, 31614463]; Aflatoxin B2 alpha [PMID 30157460]; Copper [PMID 20971185]; N(alpha)-methyl-L-tryptophan [PMID 31054353]; all-trans-retinoic acid [PMID 33167477]; aristolochic acid A [PMID 33212167]; cisplatin [PMID 27392435]; copper(II) sulfate [PMID 19549813]; cosmetic [PMID 33325755]; cyclosporin A [PMID 20106945, 25562108, 27989131]; doxorubicin [PMID 29803840]; entinostat [PMID 27188386]; flame retardant [PMID 33325755]; leflunomide [PMID 28988120]; norethisterone acetate [PMID 22217510]; paracetamol [PMID 29067470, 33387578]; perfluorooctanoic acid [PMID 33325755]; phytoestrogen [PMID 33325755]; plasticiser [PMID 33325755]; progesterone [PMID 20660070]; quercetin [PMID 21632981]; tris(2-butoxyethyl) phosphate [PMID 29024780]; valproic acid [PMID 17292431, 21427059, 23179753, 25979313, 27188386, 28001369].